Curated chemical-gene interactions, Comparative Toxicogenomics Database
Organism: organism not stated

Interactions in context:
- the compound binds to and results in increased activity of DRD2 protein (PMID 1681090, 2140595, 3758188)

Compound: naxagolide (MeSH C042631)
